Pathway figure: Brain proteins identified to be interacting with GFP-CASK through GFP-Trap mass spectrometry analysis are plotted using the STRING database interface
Paper: Haploinsufficiency of X-Linked intellectual disability gene CASK induces post-transcriptional changes in synaptic and cellular metabolic pathways. PA Patel, et al. Exp Neurol. ;329:113319-113319. PMC7237311, F5
Possible Homo sapiens genes, matched automatically to the figure's text: SNTB2, PHGDH, COL11A2, DLAT, DIRAS2, UGGT1, DUSP3, HSPD1, AIP, ABAT, MTPN, SKP1, FAM171A2, APC, ATP2A2, TUBB2B, CDIPT, POLA2, ACR, LIN7C, TUBB6, TUBB3, MARK2, ATP1A3, GDA, CRMP1, GAP43, DISP2, CASK, MAP1B, RBBP4, MAP6
Possible Mus musculus genes, matched automatically to the figure's text: Sntb2, Phgdh, Col11a2, Dlat, Diras2, Uggt1, Dusp3, Hspd1, alp, Aip, Abat, Mtpn, Skp1, Fam171a2, Apc, Atp2a2, Tubb2b, Cdipt, Pola2, Acr, Lin7c, Tubb6, Tubb3, Mark2, Atp1a3, Gda, Crmp1, Gap43, Disp2, Cask, Map1b, Rbbp4, Map6

Caption: Protein clusters belonging to a specific pathway are indicated with ellipses. Color of strings between proteins indicates whether an interaction is experimentally determined or predicted as per the legend. Solved structures are indicated within each sphere for a given protein.
